Glycerophospholipid biosynthetic pathway (part 2 of 2)
Organism: Bos taurus. WikiPathways WP3198.
This pathway was inferred from Homo sapiens pathway WP2533 with a 67.0% conversion rate.
Classified as: glycerolipid metabolic pathway

- Zhang Y et al. (2009) Phosphatidic acid signaling regulation of Ras superfamily of small guanosine triphosphatases. Biochim Biophys Acta. PMID 19540930
- Hullin-Matsuda F et al. (2007) De novo biosynthesis of the late endosome lipid, bis(monoacylglycero)phosphate. J Lipid Res. PMID 17558022
- Lucken-Ardjomande Hasler S (2012) Cholesterol, cardiolipin, and mitochondria permeabilisation. Anticancer Agents Med Chem. PMID 21554199
- Tijburg LB et al. (1989) Biosynthesis of phosphatidylethanolamine via the CDP-ethanolamine route is an important pathway in isolated rat hepatocytes. Biochem Biophys Res Commun. PMID 2499328
- Talmud PJ (2001) Genetic determinants of plasma triglycerides: impact of rare and common mutations. Curr Atheroscler Rep. PMID 11286640
- Vance DE et al. (1997) Phosphatidylethanolamine N-methyltransferase from liver. Biochim Biophys Acta. PMID 9370326
- Shenker BJ et al. (2011) PIP3 regulation as promising targeted therapy of mast-cell-mediated diseases. Curr Pharm Des. PMID 22103853
- Gibellini F et al. (2010) The Kennedy pathway--De novo synthesis of phosphatidylethanolamine and phosphatidylcholine. IUBMB Life. PMID 20503434
- Quest AF et al. (1997) DAG second messengers: molecular switches and growth control. Adv Exp Med Biol. PMID 9547571
- Schlegel RA et al. (2007) P.S. to PS (phosphatidylserine)--pertinent proteins in apoptotic cell clearance. Sci STKE. PMID 17940275
- Kashiwada M et al. (2007) PIP3 pathway in regulatory T cells and autoimmunity. Immunol Res. PMID 17917066
- Hjelmstad RH et al. (1990) The sn-1,2-diacylglycerol cholinephosphotransferase of Saccharomyces cerevisiae. Nucleotide sequence, transcriptional mapping, and gene product analysis of the CPT1 gene. J Biol Chem. PMID 2153142
- Carrasco S et al. (2007) Diacylglycerol, when simplicity becomes complex. Trends Biochem Sci. PMID 17157506
- Ueda H et al. (2013) Lysophosphatidic acid: chemical signature of neuropathic pain. Biochim Biophys Acta. PMID 22960381
- Moolenaar WH et al. (2004) The ins and outs of lysophosphatidic acid signaling. Bioessays. PMID 15273989
- Rabert U et al. (1986) Distribution of alkylglycerone-phosphate synthase in subcellular fractions of rat liver. Biol Chem Hoppe Seyler. PMID 3707712
- Downes CP et al. (1990) Inositol lipids and phosphates. Curr Opin Cell Biol. PMID 2163656
- Baker RR (1995) Enzymes of platelet activating factor synthesis in brain. Neurochem Res. PMID 8786821
- Rosonina E et al. (2005) From transcription to mRNA: PAF provides a new path. Mol Cell. PMID 16246718
- Glaser KB et al. (1993) Phospholipase A2 enzymes: regulation and inhibition. Trends Pharmacol Sci. PMID 8488570
- Klingenberg M (2009) Cardiolipin and mitochondrial carriers. Biochim Biophys Acta. PMID 19539604
- Clement JM et al. (1999) CTP:phosphocholine cytidylyltransferase: insights into regulatory mechanisms and novel functions. Biochem Biophys Res Commun. PMID 10208837
- Shin JJ et al. (2011) Putting the pH into phosphatidic acid signaling. BMC Biol. PMID 22136116
- Alarcon DA et al. (2012) Structure of glycerol-3-phosphate dehydrogenase (GPD1) from Saccharomyces cerevisiae at 2.45 Å resolution. Acta Crystallogr Sect F Struct Biol Cryst Commun. PMID 23143232
- Janardhan S et al. (2006) Choline kinase: an important target for cancer. Curr Med Chem. PMID 16719778
- Sugimoto H et al. (2008) Transcriptional regulation of phosphatidylcholine biosynthesis. Prog Lipid Res. PMID 18295604
- Schlame M et al. (2009) The role of cardiolipin in the structural organization of mitochondrial membranes. Biochim Biophys Acta. PMID 19413994
- Bleijerveld OB et al. (2004) Control of the CDPethanolamine pathway in mammalian cells: effect of CTP:phosphoethanolamine cytidylyltransferase overexpression and the amount of intracellular diacylglycerol. Biochem J. PMID 14759225
- Moolenaar WH (1995) Lysophosphatidic acid, a multifunctional phospholipid messenger. J Biol Chem. PMID 7768880
- Wright MM et al. (2002) PC and PE synthesis: mixed micellar analysis of the cholinephosphotransferase and ethanolaminephosphotransferase activities of human choline/ethanolamine phosphotransferase 1 (CEPT1). Lipids. PMID 12216837
- Ishidate K et al. (1993) CDPcholine:1,2-diacylglycerol cholinephosphotransferase from rat liver microsomes. I. Solubilization and characterization of the partially purified enzyme and the possible existence of an endogenous inhibitor. Lipids. PMID 8382767
- Jambou R et al. (2009) Citicoline (CDP-choline): What role in the treatment of complications of infectious diseases. Int J Biochem Cell Biol. PMID 19401146
- Ishidate K (1997) Choline/ethanolamine kinase from mammalian tissues. Biochim Biophys Acta. PMID 9370318
- Lee TC et al. (1991) Biosynthesis of choline plasmalogens in neonatal rat myocytes. Arch Biochem Biophys. PMID 1897971
- Claypool SM (2009) Cardiolipin, a critical determinant of mitochondrial carrier protein assembly and function. Biochim Biophys Acta. PMID 19422785
- Baker RR (2000) Lipid acetylation reactions and the metabolism of platelet-activating factor. Neurochem Res. PMID 10905630
- Lewis RN et al. (2009) The physicochemical properties of cardiolipin bilayers and cardiolipin-containing lipid membranes. Biochim Biophys Acta. PMID 19328771
- De Matteis MA et al. (2013) Phosphatidylinositol-4-phosphate: The Golgi and beyond. Bioessays. PMID 23712958
- Lacal JC (2001) Choline kinase: a novel target for antitumor drugs. IDrugs. PMID 16015482
- Schlame M et al. (1997) Cardiolipin synthase from yeast. Biochim Biophys Acta. PMID 9370334
- Coleman R et al. (1977) Phospholipid synthesis in isolated fat cells. Studies of microsomal diacylglycerol cholinephosphotransferase and diacylglycerol ethanolaminephosphotransferase activities. J Biol Chem. PMID 192727
- Paoletti L et al. (2011) Role of phosphatidylcholine during neuronal differentiation. IUBMB Life. PMID 21818839
- Spencer DA (1992) An update on PAF. Clin Exp Allergy. PMID 1628249
- Divecha N (2010) Lipid kinases: charging PtdIns(4,5)P2 synthesis. Curr Biol. PMID 20178759
- Czech MP (2000) PIP2 and PIP3: complex roles at the cell surface. Cell. PMID 10761925
- Tijburg LB et al. (1989) Regulation of the biosynthesis of triacylglycerol, phosphatidylcholine and phosphatidylethanolamine in the liver. Biochim Biophys Acta. PMID 2663077
- Messner MC et al. (2006) Selective plasmenylcholine oxidation by hypochlorous acid: formation of lysophosphatidylcholine chlorohydrins. Chem Phys Lipids. PMID 16859663
- Kawasaki K et al. (2001) Purification of phosphatidylglycerophosphate synthase from Chinese hamster ovary cells. Biochem J. PMID 11171073
- Das AK et al. (2006) Facile syntheses of acyl dihydroxyacetone phosphates and lysophosphatidic acids having different acyl groups. J Lipid Res. PMID 16717392
- Muzia TI et al. (1991) [1-O-alkyl-2-acetyl-sn-glycero-3-phosphocholine: acetylhydrolase is associated primarily with low density lipoproteins in human blood]. Biokhimiia. PMID 1932343
- Henneberry AL et al. (2000) Cloning, genomic organization, and characterization of a human cholinephosphotransferase. J Biol Chem. PMID 10893425
- Tijburg LB et al. (1992) Ethanolamine-phosphate cytidylyltransferase. Methods Enzymol. PMID 1323040
- Webber KO et al. (1992) Dihydroxyacetone phosphate acyltransferase. Methods Enzymol. PMID 1495441
- Shindou H et al. (2007) A single enzyme catalyzes both platelet-activating factor production and membrane biogenesis of inflammatory cells. Cloning and characterization of acetyl-CoA:LYSO-PAF acetyltransferase. J Biol Chem. PMID 17182612
- de Vet EC et al. (1999) Ether lipid biosynthesis: alkyl-dihydroxyacetonephosphate synthase protein deficiency leads to reduced dihydroxyacetonephosphate acyltransferase activities. J Lipid Res. PMID 10553003
- Fariss MW et al. (2005) Role of mitochondria in toxic oxidative stress. Mol Interv. PMID 15821158
- Mott GE et al. (1979) Plasmenylethanolamine: growth factor for cholesterol-reducing Eubacterium. J Bacteriol. PMID 479108
- Rüdiger M et al. (1998) Plasmalogens effectively reduce the surface tension of surfactant-like phospholipid mixtures. Am J Physiol. PMID 9458812
- Snyder F (1988) Metabolism of platelet activating factor and related ether lipids: enzymatic pathways, subcellular sites, regulation, and membrane processing. Prog Clin Biol Res. PMID 3071807
- Cabezas MC et al. (2000) Triglycerides and atherosclerosis: to feast or fast. Neth J Med. PMID 10759022
- Kay JG et al. (2013) Phosphatidylserine-mediated cellular signaling. Adv Exp Med Biol. PMID 23775696
- Takenawa T et al. (1999) Regulation of phosphatidylinositol 4,5-bisphosphate levels and its roles in cytoskeletal re-organization and malignant transformation. Chem Phys Lipids. PMID 10358924
- Jones AR et al. (1996) Metabolism of glycerol 3-phosphate by mature boar spermatozoa. J Reprod Fertil. PMID 8699417
- Detopoulou P et al. (2009) Platelet activating factor (PAF) and activity of its biosynthetic and catabolic enzymes in blood and leukocytes of male patients with newly diagnosed heart failure. Clin Biochem. PMID 18955040
- Large WA et al. (2009) Role of phosphoinositol 4,5-bisphosphate and diacylglycerol in regulating native TRPC channel proteins in vascular smooth muscle. Cell Calcium. PMID 19324408
- Salamon RS et al. (2013) Phosphatidylinositol-3,4,5-trisphosphate: Tool of choice for class I PI 3-kinases. Bioessays. PMID 23765576
- Schümperli M et al. (2007) Chemical and enzymatic routes to dihydroxyacetone phosphate. Appl Microbiol Biotechnol. PMID 17318530
- Haagsman HP et al. (1981) Regulation of triacylglycerol synthesis in the liver: a decrease in diacylglycerol acyltransferase activity after treatment of isolated rat hepatocytes with glucagon. Biochim Biophys Acta. PMID 6263342
- Agranoff BW et al. (1971) The acyl dihydroxyacetone phosphate pathway for glycerolipid biosynthesis in mouse liver and Ehrlich ascites tumor cells. Proc Natl Acad Sci U S A. PMID 5277094
- Koynova R et al. (1994) Phases and phase transitions of the hydrated phosphatidylethanolamines. Chem Phys Lipids. PMID 8200054
- Carman GM et al. (2006) Roles of phosphatidate phosphatase enzymes in lipid metabolism. Trends Biochem Sci. PMID 17079146
- Zhao Y et al. (2013) Lysophosphatidic acid (LPA) and its receptors: role in airway inflammation and remodeling. Biochim Biophys Acta. PMID 22809994
- Pascual F et al. (2013) Phosphatidate phosphatase, a key regulator of lipid homeostasis. Biochim Biophys Acta. PMID 22910056
- Hajra AK et al. (1992) Acyl/alkyldihydroxyacetone phosphate reductase from guinea pig liver peroxisomes. Methods Enzymol. PMID 1495422
- Kawasaki K et al. (1999) [Biosynthesis and function of phosphatidylglycerol and cardiolipin in animal cells]. Tanpakushitsu Kakusan Koso. PMID 10396999
- Shin J et al. (2003) Direct synthesis of plasmenylcholine from allyl-substituted glycerols. J Org Chem. PMID 12919045
- Clark JD et al. (1995) Cytosolic phospholipase A2. J Lipid Mediat Cell Signal. PMID 8777586
- Garcia C et al. (1993) Biosynthesis of platelet-activating factor (PAF) induced by chemotactic peptide is modulated at the lyso-PAF:acetyl-CoA acetyltransferase level by calcium transient and phosphatidic acid. J Biol Chem. PMID 8440692
- Murakami M et al. (2013) Emerging roles of secreted phospholipase A(2) enzymes: an update. Biochimie. PMID 23022039
- Zammit VA et al. (2008) Diacylglycerol acyltransferases: Potential roles as pharmacological targets. Pharmacol Ther. PMID 18508126
- Das AK et al. (1984) Estimation of acyldihydroxyacetone phosphate and lysophosphatidate in animal tissues. Biochim Biophys Acta. PMID 6388643
- Pagès C et al. (2001) Lysophosphatidic acid synthesis and release. Prostaglandins Other Lipid Mediat. PMID 11324699
- Bleijerveld OB et al. (2007) The CDP-ethanolamine pathway and phosphatidylserine decarboxylation generate different phosphatidylethanolamine molecular species. J Biol Chem. PMID 17673461
- Verheij HM et al. (1981) Structure and function of phospholipase A2. Rev Physiol Biochem Pharmacol. PMID 7031820
- Kannan L et al. (2003) Aging and acyl-CoA binding protein alter mitochondrial glycerol-3-phosphate acyltransferase activity. Biochim Biophys Acta. PMID 12573444
- de Vet EC et al. (1998) Alkyl-dihydroxyacetonephosphate synthase. Fate in peroxisome biogenesis disorders and identification of the point mutation underlying a single enzyme deficiency. J Biol Chem. PMID 9553082
- Chao W et al. (1993) Platelet-activating factor: receptors and signal transduction. Biochem J. PMID 8391253
- Montero J et al. (2010) Cholesterol and peroxidized cardiolipin in mitochondrial membrane properties, permeabilization and cell death. Biochim Biophys Acta. PMID 20153716
- Waugh MG (2012) Phosphatidylinositol 4-kinases, phosphatidylinositol 4-phosphate and cancer. Cancer Lett. PMID 22750097
- Rüstow B et al. (1985) Diacylglycerol synthesized in vitro from sn-glycerol 3-phosphate and the endogenous diacylglycerol are different substrate pools for the biosynthesis of phosphatidylcholine in rat lung microsomes. Biochim Biophys Acta. PMID 4005284
- Lee TC et al. (1990) Regulation of the synthesis of platelet-activating factor and its inactive storage precursor (1-alkyl-2-acyl-sn-glycero-3-phosphocholine) from 1-alkyl-2-acetyl-sn-glycerol by rabbit platelets. J Biol Chem. PMID 2160964
- Bru R et al. (1993) sn-1,2-diacylglycerol cholinephosphotransferase from pig liver: mixed micellar assay and kinetic analysis of the partially pure enzyme. Arch Biochem Biophys. PMID 8274015
- Wykle RL et al. (1979) Biosynthesis of plasmalogens by the microsomal fraction of fischer R-3259 sarcoma. Influence of specific 2-acyl chains on the desaturation of 1-alkyl-2-acyl-sn-glycero-3-phosphoethanolamine. Biochemistry. PMID 476064
- Biermann J et al. (1999) Alkyl-dihydroxyacetone phosphate synthase and dihydroxyacetone phosphate acyltransferase form a protein complex in peroxisomes. Eur J Biochem. PMID 10215861
- Wu G et al. (2010) Choline kinase and its function. Biochem Cell Biol. PMID 20651826
- van den Bosch H et al. (1997) Alkyl-dihydroxyacetonephosphate synthase. Biochim Biophys Acta. PMID 9370314
- Kawasaki K et al. (2003) Purification of phosphatidylglycerophosphate synthase from cultured mammalian cells. Methods Mol Biol. PMID 12824553
- Snyder F et al. (1987) Measurement of key enzyme activities involved in the metabolism of platelet activating factor. Methods Enzymol. PMID 3037250
- Ishii S et al. (2000) Platelet-activating factor (PAF) receptor and genetically engineered PAF receptor mutant mice. Prog Lipid Res. PMID 10729607
- Gamper N et al. (2007) Target-specific PIP(2) signalling: how might it work? J Physiol. PMID 17412762
- Vance DE (2013) Physiological roles of phosphatidylethanolamine N-methyltransferase. Biochim Biophys Acta. PMID 22877991
- Nikawa J et al. (1984) Molecular cloning of the gene encoding CDPdiacylglycerol-inositol 3-phosphatidyl transferase in Saccharomyces cerevisiae. Eur J Biochem. PMID 6088233
- Ward KB et al. (1990) Comparative anatomy of phospholipase A2 structures. Adv Exp Med Biol. PMID 2096696
- Huang CL (2007) Complex roles of PIP2 in the regulation of ion channels and transporters. Am J Physiol Renal Physiol. PMID 17928411
- Secades JJ et al. (2006) Citicoline: pharmacological and clinical review, 2006 update. Methods Find Exp Clin Pharmacol. PMID 17171187
- Nakashima A et al. (1997) Cloning of a human cDNA for CTP-phosphoethanolamine cytidylyltransferase by complementation in vivo of a yeast mutant. J Biol Chem. PMID 9083101
- Honda Z et al. (2002) Platelet-activating factor receptor. J Biochem. PMID 12038971
- D'Angelo G et al. (2008) The multiple roles of PtdIns(4)P -- not just the precursor of PtdIns(4,5)P2. J Cell Sci. PMID 18525025
- El-Bassiouni EA et al. (1975) Metabolism of alkyldihydroxyacetone phosphate in rat brain. Biochim Biophys Acta. PMID 236033
- Singh H et al. (1993) Exclusive localization in peroxisomes of dihydroxyacetone phosphate acyltransferase and alkyl-dihydroxyacetone phosphate synthase in rat liver. J Lipid Res. PMID 8468530
- Taguchi T et al. (2012) [Emerging roles of intracellular phosphatidylserine (PS) in membrane traffic]. Seikagaku. PMID 23240538
- Leventis PA et al. (2010) The distribution and function of phosphatidylserine in cellular membranes. Annu Rev Biophys. PMID 20192774
- Kay JG et al. (2011) Sensing phosphatidylserine in cellular membranes. Sensors (Basel). PMID 22319379
- Arthur G et al. (1991) Synthesis of phosphatidylethanolamine and ethanolamine plasmalogen by the CDP-ethanolamine and decarboxylase pathways in rat heart, kidney and liver. Biochem J. PMID 1989575
- Bewley GC et al. (1990) Molecular structure, developmental regulation, and evolution of the gene encoding glycerol-3-phosphate dehydrogenase isozymes in Drosophila melanogaster. Prog Clin Biol Res. PMID 2118266
- Delage E et al. (2013) Signal transduction pathways involving phosphatidylinositol 4-phosphate and phosphatidylinositol 4,5-bisphosphate: convergences and divergences among eukaryotic kingdoms. Prog Lipid Res. PMID 22981911
- Nojima S (1991) Platelet-activating factor (PAF): an introduction. Lipids. PMID 1819750
- Kume K et al. (1997) cDNA cloning and expression of murine 1-acyl-sn-glycerol-3-phosphate acyltransferase. Biochem Biophys Res Commun. PMID 9299423
- Cole LK et al. (2012) Phosphatidylcholine biosynthesis and lipoprotein metabolism. Biochim Biophys Acta. PMID 21979151
- Jiang F et al. (1998) Purification and characterization of phosphatidylglycerolphosphate synthase from Schizosaccharomyces pombe. J Biol Chem. PMID 9468529
- Koltai M et al. (1991) PAF. A review of its effects, antagonists and possible future clinical implications (Part II). Drugs. PMID 1717219
- Lake BD (1987) Histochemical demonstration of cytosolic alpha-glycerophosphate dehydrogenase (EC 1.1.1.8) and mitochondrial alpha-glycerophosphate dehydrogenase (EC 1.1.99.5). J Neurol Sci. PMID 3440872
- Yang CY et al. (2012) Mitochondria: signaling with phosphatidic acid. Int J Biochem Cell Biol. PMID 22609101
- Downes P et al. (1982) Phosphatidylinositol 4-phosphate and phosphatidylinositol 4,5-bisphosphate: lipids in search of a function. Cell Calcium. PMID 6297743
- Ramanadham S et al. (1993) Mass spectrometric identification and quantitation of arachidonate-containing phospholipids in pancreatic islets: prominence of plasmenylethanolamine molecular species. Biochemistry. PMID 8499439
- Xu FY et al. (1997) Biosynthesis of plasmenylethanolamine (1-O-alk-1'-enyl-2-acyl-sn-glycero-3-phosphoethanolamine) in the guinea pig heart. J Lipid Res. PMID 9144082
- Graham TR et al. (2011) Coordination of Golgi functions by phosphatidylinositol 4-kinases. Trends Cell Biol. PMID 21282087
- Yin H et al. (2012) Free radical oxidation of cardiolipin: chemical mechanisms, detection and implication in apoptosis, mitochondrial dysfunction and human diseases. Free Radic Res. PMID 22468920
- Blank ML et al. (1986) Metabolism of platelet activating factor (1-alkyl-2-acetyl-sn-glycero-3-phosphocholine) and 1-alkyl-2-acetyl-sn-glycerol by human endothelial cells. Biochim Biophys Acta. PMID 3707974
- Clayton EL et al. (2013) Phosphatidylinositol 4-kinases and PI4P metabolism in the nervous system: roles in psychiatric and neurological diseases. Mol Neurobiol. PMID 23054682
- Farese RV Jr et al. (2000) Triglyceride synthesis: insights from the cloning of diacylglycerol acyltransferase. Curr Opin Lipidol. PMID 10882337
- van den Bout I et al. (2009) PIP5K-driven PtdIns(4,5)P2 synthesis: regulation and cellular functions. J Cell Sci. PMID 19889969
- Blank ML et al. (1993) Evidence for biosynthesis of plasmenylcholine from plasmenylethanolamine in HL-60 cells. Biochim Biophys Acta. PMID 8382961
- Heacock AM et al. (1997) CDP-diacylglycerol synthase from mammalian tissues. Biochim Biophys Acta. PMID 9370329
- Fagone P et al. (2013) Phosphatidylcholine and the CDP-choline cycle. Biochim Biophys Acta. PMID 23010477
- Reue K et al. (2008) Thematic Review Series: Glycerolipids. Multiple roles for lipins/phosphatidate phosphatase enzymes in lipid metabolism. J Lipid Res. PMID 18791037
- Antonsson B (1997) Phosphatidylinositol synthase from mammalian tissues. Biochim Biophys Acta. PMID 9370331
- Zhang L et al. (2012) Phosphatidylinositol 4, 5 bisphosphate and the actin cytoskeleton. Subcell Biochem. PMID 22374091
- Gehrmann T et al. (1998) Phosphatidylinositol 4-kinases. Eur J Biochem. PMID 9654085
- Nakanishi K et al. (1994) Plasmenylethanolamine in human intestinal mucosa detected by an improved method for analysis of phospholipid. Biochem Mol Biol Int. PMID 7951064
- Bobenchik AM et al. (2011) Phosphoethanolamine methyltransferases in phosphocholine biosynthesis: functions and potential for antiparasite therapy. FEMS Microbiol Rev. PMID 21303393
- Paltauf F (1978) Isolation of soluble proteins capable of stimulating aerobic plasmalogen biosynthesis. Eur J Biochem. PMID 639820
- Nakagawa Y et al. (1989) The metabolism of glycerophospholipid and its regulation in monocytes and macrophages. Prog Lipid Res. PMID 2694177
- Mavis RD et al. (1981) Optimal assay and subcellular location of phosphatidylglycerol synthesis in lung. Biochim Biophys Acta. PMID 6264966
- Ansell GB et al. (1971) Studies on the CDP-ethanolamine-1,2-diglyceride ethanolaminephosphotransferase of rat brain. J Neurochem. PMID 5581578
- Vance DE (1996) Phosphatidylethanolamine N-methyltransferase: unexpected findings from curiosity-driven research. Eur J Med Res. PMID 9386267
- Ford DA et al. (1989) Plasmenylethanolamine is the major storage depot for arachidonic acid in rabbit vascular smooth muscle and is rapidly hydrolyzed after angiotensin II stimulation. Proc Natl Acad Sci U S A. PMID 2498871
- Tsuboi K et al. (2013) Biosynthetic pathways of bioactive N-acylethanolamines in brain. CNS Neurol Disord Drug Targets. PMID 23394527
- Nieto ML et al. (1988) Modulation of acetyl-CoA:1-alkyl-2-lyso-sn-glycero-3-phosphocholine (lyso-PAF) acetyltransferase in human polymorphonuclears. The role of cyclic AMP-dependent and phospholipid sensitive, calcium-dependent protein kinases. J Biol Chem. PMID 2832400
- Hajra AK (1997) Dihydroxyacetone phosphate acyltransferase. Biochim Biophys Acta. PMID 9370313
- Tie A et al. (2007) Alternative splicing of CTP:phosphoethanolamine cytidylyltransferase produces two isoforms that differ in catalytic properties. J Lipid Res. PMID 17646670
- Claypool SM et al. (2012) The complexity of cardiolipin in health and disease. Trends Biochem Sci. PMID 22014644
- André A et al. (2005) In situ hybridization of dihydroxyacetone phosphate acyltransferase, the regulating enzyme involved in plasmalogen biosynthesis. Brain Res Mol Brain Res. PMID 15893598
- Vance DE et al. (1998) Why has phosphatidylethanolamine N-methyltransferase survived in evolution? Biochem Soc Trans. PMID 9765874
- Leonardi R et al. (2009) Elimination of the CDP-ethanolamine pathway disrupts hepatic lipid homeostasis. J Biol Chem. PMID 19666474
- Farooqui AA et al. (1995) Plasmalogens, phospholipases A2 and signal transduction. Brain Res Brain Res Rev. PMID 8866672
- Whatley RE et al. (1992) Relative amounts of 1-O-alkyl- and 1-acyl-2-acetyl-sn-glycero-3-phosphocholine in stimulated endothelial cells. Prostaglandins. PMID 1546171
- Snyder F et al. (1992) 1-alkyl-2-acetyl-sn-glycero-3-phosphate phosphatase. Methods Enzymol. PMID 1323036
- Sims SM et al. (2013) Lysophosphatidic acid: a potential mediator of osteoblast-osteoclast signaling in bone. Biochim Biophys Acta. PMID 22892679
- Ridgway ND (2013) The role of phosphatidylcholine and choline metabolites to cell proliferation and survival. Crit Rev Biochem Mol Biol. PMID 23350810
- McMaster CR et al. (1997) CDP-ethanolamine:1,2-diacylglycerol ethanolaminephosphotransferase. Biochim Biophys Acta. PMID 9370323
- Roberti R et al. (1989) An improved procedure for the purification of ethanolaminephosphotransferase. Reconstitution of the purified enzyme with lipids. Biochim Biophys Acta. PMID 2545264
- Hsuan JJ et al. (1998) Phosphoinositide 4- and 5-kinases and the cellular roles of phosphatidylinositol 4,5-bisphosphate. Adv Cancer Res. PMID 9561269
- Kwiatkowska K (2010) One lipid, multiple functions: how various pools of PI(4,5)P(2) are created in the plasma membrane. Cell Mol Life Sci. PMID 20559679
- Goñi FM et al. (1999) Structure and functional properties of diacylglycerols in membranes. Prog Lipid Res. PMID 10396601
- Thompson DH et al. (2004) Preparation of plasmenylcholine lipids and plasmenyl-type liposome dispersions. Methods Enzymol. PMID 15172163
- Vance DE et al. (2007) Hepatic phosphatidylethanolamine N-methyltransferase, unexpected roles in animal biochemistry and physiology. J Biol Chem. PMID 17881348
- Brown A et al. (1992) Alkyldihydroxyacetonephosphate synthase. Methods Enzymol. PMID 1495418
- Thompson DH et al. (2003) Structural characterization of plasmenylcholine photooxidation products. Photochem Photobiol. PMID 14626658
- Insall RH et al. (2001) PIP3, PIP2, and cell movement--similar messages, different meanings? Dev Cell. PMID 11740936
- Blank ML et al. (1988) Stimulation of the de novo pathway for the biosynthesis of platelet-activating factor (PAF) via cytidylyltransferase activation in cells with minimal endogenous PAF production. J Biol Chem. PMID 2833508
- Chang J et al. (1987) Phospholipase A2: function and pharmacological regulation. Biochem Pharmacol. PMID 3300655
- Kocsis MG et al. (1996) Phosphatidate phosphatases of mammals, yeast, and higher plants. Lipids. PMID 8869881
- Vance JE et al. (2005) Metabolism and functions of phosphatidylserine. Prog Lipid Res. PMID 15979148
- Rock CO et al. (1974) Biosynthesis of 1-alkyl-sn-glycero-3-phosphate via adenosine triphosphate:1-alkyl-sn-glycerol phosphotransferase. J Biol Chem. PMID 4369816
- Hirasawa K et al. (1985) Phosphatidylinositol turnover in receptor mechanism and signal transduction. Annu Rev Pharmacol Toxicol. PMID 2988417
- Thompson RJ (1977) The biosynthesis of cytidine diphosphate diacylglycerol in the mammalian cerebral cortex. Biochem Soc Trans. PMID 330281
- Polokoff MA et al. (1980) Solubilization, partial purification and characterization of rat liver microsomal diacylglycerol acyltransferase. Biochim Biophys Acta. PMID 7378426
- Qiu Q et al. (2009) Glycerol-3-phosphate acyltransferase 4 gene is involved in mouse spermatogenesis. Acta Biochim Biophys Sin (Shanghai). PMID 19657568
- Saulnier-Blache JS (2004) [Lysophosphatidic acid: a "bioactive" phospholipid]. Med Sci (Paris). PMID 15361348
- Tzagournis M (1978) Triglycerides in clinical medicine. A review. Am J Clin Nutr. PMID 677084
- Roberti R et al. (1975) Enzymic synthesis of 1-alkyl-2-acyl-sn-glycero-3-phosphorylethanolamine through ethanolaminephosphotransferase activity in the neuronal and glial cells of rabbit in vitro. Lipids. PMID 1128165
- Patil VA et al. (2013) Cardiolipin-mediated cellular signaling. Adv Exp Med Biol. PMID 23775697
- Henneberry AL et al. (1999) Cloning and expression of a human choline/ethanolaminephosphotransferase: synthesis of phosphatidylcholine and phosphatidylethanolamine. Biochem J. PMID 10191259
- Edwards YH et al. (1983) The isozymes of membrane-associated enzymes: acetylcholinesterase, succinate dehydrogenase, and glycerol-3-phosphate dehydrogenase. Isozymes Curr Top Biol Med Res. PMID 6354980
- Thomas JR et al. (1990) Structure, biosynthesis, and function of glycosylphosphatidylinositols. Biochemistry. PMID 2143679
- Li Z et al. (2008) Phosphatidylcholine and choline homeostasis. J Lipid Res. PMID 18204095
- Nikawa J et al. (1997) Phosphatidylinositol synthase from yeast. Biochim Biophys Acta. PMID 9370330
- Xu YF et al. (1994) Plasmenylcholine (1-O-alk-1'-enyl-2-acyl-sn-glycero-3-phosphocholine) biosynthesis in guinea-pig heart and liver: cholinephosphotransferase is a bifunctional enzyme for the synthesis of phosphatidylcholine and plasmenylcholine. Biochem J. PMID 8037660
- Frentzen M (2004) Phosphatidylglycerol and sulfoquinovosyldiacylglycerol: anionic membrane lipids and phosphate regulation. Curr Opin Plant Biol. PMID 15134747
- Rudkowska I et al. (2005) Diacylglycerol: efficacy and mechanism of action of an anti-obesity agent. Obes Res. PMID 16339116
- Scherer M et al. (2011) Metabolism, function and mass spectrometric analysis of bis(monoacylglycero)phosphate and cardiolipin. Chem Phys Lipids. PMID 21704024
- Waku K et al. (1985) Metabolism of 1-O-alkyl-2-acyl-sn-glycero-3-phosphocholine: a precursor of platelet-activating factor in macrophages. Adv Prostaglandin Thromboxane Leukot Res. PMID 2936199
- van den Bosch H et al. (1990) Structural and enzymological properties of cellular phospholipases A2. Biochem Soc Trans. PMID 2083674
- Willier S et al. (2013) Lysophosphatidic acid (LPA) signalling in cell migration and cancer invasion: A focussed review and analysis of LPA receptor gene expression on the basis of more than 1700 cancer microarrays. Biol Cell. PMID 23611148
- Maurice A et al. (1993) Phosphatidylethanolamine: ceramide-ethanolaminephosphotransferase activity in synaptic plasma membrane vesicles. Influence of some cations and phospholipid environment on transferase activity. Further proof of its location. Int J Biochem. PMID 8405660
- Vance JE (2003) Molecular and cell biology of phosphatidylserine and phosphatidylethanolamine metabolism. Prog Nucleic Acid Res Mol Biol. PMID 14604010
- Sinha RK et al. (2007) Type II phosphatidylinositol 4-kinase(s) in cell signaling cascades. Indian J Biochem Biophys. PMID 18341203
- Snyder F (1992) Alkylglycerol phosphotransferase. Methods Enzymol. PMID 1323034
- MacDonald PM et al. (1980) Partial purification and properties of mammalian phosphatidylglycerophosphatase. Biochim Biophys Acta. PMID 6251897